Organism: Acinetobacter baumannii (strain AB0057)

Sub-pathway: pyridoxine 5'-phosphate from D-erythrose 4-phosphate
Step 2 of 5: Erythronate-4-phosphate dehydrogenase, gene pdxB (AB57_3051), UniProt B7I5Z2, EC 1.1.1.290
  4-phospho-D-erythronate + NAD(+) = (R)-3-hydroxy-2-oxo-4-phosphooxybutanoate + NADH + H(+) [RHEA:18829]
  Location: Cytoplasm
  Evidence for the pathway: by sequence model
Step 3 of 5: Phosphoserine aminotransferase, gene serC (AB57_3027), UniProt B7I5D6, EC 2.6.1.52
  O-phospho-L-serine + 2-oxoglutarate = 3-phosphooxypyruvate + L-glutamate [RHEA:14329]
  4-(phosphooxy)-L-threonine + 2-oxoglutarate = (R)-3-hydroxy-2-oxo-4-phosphooxybutanoate + L-glutamate [RHEA:16573]
  Cofactors: pyridoxal 5'-phosphate
  Location: Cytoplasm
  Function: Catalyzes the reversible conversion of 3-phosphohydroxypyruvate to phosphoserine and of 3-hydroxy-2-oxo-4-phosphonooxybutanoate to phosphohydroxythreonine.
  Evidence for the pathway: by sequence model

Pathway: pyridoxine 5'-phosphate biosynthesis (cofactor biosynthesis) in Acinetobacter baumannii (strain AB0057).
